CAPN8 (Homo sapiens): relations recorded in Comparative Toxicogenomics Database
Pathway Commons computed the links between genes from records about chemicals. Many just mean that two genes share a chemical or a treatment in the cited papers.

CAPN8 has its expression controlled by TGFB1 [PMID 30165855].
CAPN8 is affected by 17beta-estradiol [PMID 30165855]; BKM120 [PMID 36139627]; aflatoxin B1 [PMID 27153756, 30157460]; benzo[a]pyrene [PMID 27901495, 30157460]; benzo[e]pyrene [PMID 30157460]; cyclosporin A [PMID 27989131]; cylindrospermopsin [PMID 24921660]; endosulfan [PMID 26615145]; malathion [PMID 37047231]; methapyrilene [PMID 30157460]; nickel atom [PMID 24768652]; paracetamol [PMID 26690555, 33387578]; permethrin [PMID 37047231]; rotenone [PMID 29955902]; sodium arsenite [PMID 34032870]; sotorasib [PMID 36139627]; trametinib [PMID 36139627]; tris(2-butoxyethyl) phosphate [PMID 29024780]; valproic acid [PMID 25979313, 29154799].